isofagomine
Homo sapiens, Comparative Toxicogenomics Database, MeSH C098432

Isofagomine results in decreased activity of protein:
- GBA1 (PMID 21250698)
